Th_differentiation (GINsim logical model, repository colomoto/colomoto-docker)

The logical model is an extended version of a previously published logical model of T-helper cell differentiation, which notably accounts for novel cellular subtypes (Abou-Jaoudé and Monteiro et al., (2015)). The model encompasses 20 signaling pathways, a dozen of transcription factors, and about 30 cytokines, amounting to 101 components in total.

The regulatory graph was built on the basis of molecular data taken from literature analysis. Cell types from which mentioned data have been produced are CD4 T cells except if another cell type is mentioned. Binding data correspond to experimental evidence on either protein-protein or protein-gene interaction between a component and its regulator. We assume that the production of all secreted cytokines requires cell proliferation. The logical rules have been set in order to reproduce the polarization of naive Th cells into the canonical Th subsets under documented cytokine polarizing environments.

The model reproduces novel reported Th subtypes (Tfh, Th9, Th22) and predicts additional Th hybrid subtypes in term of stables states (Abou-Jaoudé and Monteiro et al., (2015)). Furthermore, model checking tools can be used to efficiently analyse reachability properties between Th patterns of interest. Using the model checker NuSMV-ARCTL, an abstract view of the dynamics, called reprograming graph, can be produced providing a global and synthetic view of Th plasticity. The model predicts substancial plasticity of Th subtypes depending on the signalling environment (Abou-Jaoudé and Monteiro et al., (2015)).


Species
- IL1B_e: levels 0-1; fixed. External source of interleukine-1 beta.
- IFNG_e: levels 0-1; fixed. External source of interferon gamma.
- IL2_e: levels 0-1; fixed. External source of interleukine-2.
- IL4_e: levels 0-1; fixed. External source of interleukine-4.
- IL6_e: levels 0-1; fixed. External source of interleukine-6.
- IL10_e: levels 0-1; fixed. External source of interleukine-10.
- IL12_e: levels 0-1; fixed. External source of interleukine-12.
- IL15_e: levels 0-1; fixed. External source of interleukine-15.
- IL21_e: levels 0-1; fixed. External source of interleukine-21.
- IL23_e: levels 0-1; fixed. External source of interleukine-23.
- IL27_e: levels 0-1; fixed. External source of interleukine-27.
- TGFB_e: levels 0-1; fixed. External source of Transforming Growth Factor beta.
- IL36_e: levels 0-1; fixed. External source of interleukine-36.
- IL33_e: levels 0-1; fixed. External source of interleukine-33.
- IL18_e: levels 0-1; fixed. External source of interleukine-18.
- IL25_e: levels 0-1; fixed. External source of interleukine-25.
- IFNB_e: levels 0-1; fixed. External source of interferon beta.
- IFNA_e: levels 0-1; fixed. External source of interferon alpha.
- IL1A_e: levels 0-1; fixed. External source of interleukine-1 alpha.
- IL29_e: levels 0-1; fixed. External source of interleukine-29 (IFNL1).
- APC: levels 0-1; fixed. Antigen Presenting Cell.
- TCR: levels 0-1. T-cell receptor.  Activated by Antigen Presenting Cells (APC) (Chen and Flies (2013)).
- CD28: levels 0-1. CD28 provides a co-stimulatory signal to the TCR.  Activated by Antigen Presenting Cells (APC)  (Chen and Flies (2013)).
- IFNGR: levels 0-1. Activated by its subchain(s) and by its associated cytokine(s) (external or secreted).
- IL36R: levels 0-1. Activated by its subchain(s) and by its associated cytokine(s) (external or secreted).
- IL1R: levels 0-1. Activated by its subchain(s) and by its associated cytokine(s) (external or secreted).
- IL2R: levels 0-2. Activated by its subchain(s) and by its associated cytokine(s) (external or secreted).
- IL4R: levels 0-1. Activated by its subchain(s) and by its associated cytokine(s) (external or secreted).
- IL6R: levels 0-1. Activated by its subchain(s) and by its associated cytokine(s) (external or secreted).
- IL10R: levels 0-1. Activated by its subchain(s) and by its associated cytokine(s) (external or secreted).
- IL12R: levels 0-1. Activated by its subchain(s) and by its associated cytokine(s) (external or secreted).
- IL15R: levels 0-1. Activated by its subchain(s) and by its associated cytokine(s) (external or secreted).
- IL21R: levels 0-1. Activated by its subchain(s) and by its associated cytokine(s) (external or secreted).
- IL23R: levels 0-1. Activated by its subchain(s) and by its associated cytokine(s) (external or secreted).  Activated by Rorgt: functional data in Zhou et al. (2007) (Fig 1B).  Activated by Stat3: functional data in Zhou et al. (2007) (Fig 5C).  STAT3- or RORgt- Th cells fails to activate IL23R (see Fig.1A, 1B, 5B and 5C in Zhou et al., 2007). This suggests a synergic activation of IL23R by STAT3 and RORgt.
- IL27R: levels 0-1. Activated by its subchain(s) and by its associated cytokine(s) (external or secreted).
- IFNAR: levels 0-1. Activated by its subchain(s) and by its associated cytokine(s) (external or secreted).
- IFNAR1: levels 0-1. IFNAR1 is a subchain of IFNA receptor.
- IFNAR2: levels 0-1. IFNAR2 is a subchain of IFNA receptor.
- TGFBR: levels 0-1. Activated by its subchain(s) and by its associated cytokine(s) (external or secreted).
- IFNGR1: levels 0-1. IFNGR1 is a subchain of the IFN-gamma receptor.
- IL1RAP: levels 0-1. IL1RAP is a subchain of IL-1, IL-33 and IL-36 receptors.
- IFNGR2: levels 0-1. IFNGR2 is a subchain of the IFN-gamma receptor.
- GP130: levels 0-1. Glycoprotein 130 (IL-6 Signal Transducer) is a subunit of IL-6, IL-21, IL-23 and IL-27 receptors.
- IL6RA: levels 0-1. IL-6 receptor alpha is a subchain of the IL-6 receptor.
- IL12RB1: levels 0-1. IL-12 receptor beta 1 is a subchain of the IL-12 and IL-23 receptors.
- common gamma chain: symbol CGC; levels 0-1. Common Chain Gamma (IL2RG) is a subchain shared by the IL-2, IL-4, IL-15 and IL-21 receptors.
- IL12RB2: levels 0-1. IL-12 receptor beta 2 is a subchain of the IL-12 receptor.  We assume that IL12RB2 is inhibited by Stat6 in order to reproduce the inhibition of IL12RB2 expression by IL4 (Szabo et al., 1997, Fig.1).
- IL10RB: levels 0-1. IL10 receptor beta is a subchain of the IL-10 and IL-29 receptor.
- IL10RA: levels 0-1. IL10 receptor alpha is a subchain of the IL-10 receptor.
- IL4RA: levels 0-1. IL-4 receptor alpha is a subchain of the IL-4 receptor.
- IL15RA: levels 0-1. IL-15 receptor alpha is a subchain of the IL-15 receptor.
- IL2RB: levels 0-1. IL-2 receptor beta is a subchain of the IL-2 and IL-15 receptors.
- IL2RA: levels 0-1. IL-2 receptor alpha (CD25) is a subchain of the IL-2 receptor.   Activated by NFKB, NFAT and Stat5: functional and binding data in Kim et al. (2006).  Activated by Smad3 and Foxp3: functional data in Kim et al. (2006).
- IL27RA: levels 0-1. IL-27 receptor alpha is a subchain of the IL-27 receptor.
- IL1R1: levels 0-1. IL1R1 is a subchain of IL-1 receptor.  We assume that Stat3 inhibits IL1R1 in order to account for ILR1 differential expression in naive Th and Th17 cells (Vigne et al., 2012, Fig 1B).
- IL29R: levels 0-1. Activated by its subchain(s) and by its associated cytokine(s) (external or secreted).
- IL17RB: levels 0-1. Receptor of the cytokine IL-25.
- IL18RAP: levels 0-1. IL18RAP is a subchain of the IL-18 receptor.
- IL18RA: levels 0-1. IL18RA (IL18R1) is a subchain of the IL-18 receptor.
- IL18R: levels 0-1. Activated by its subchain(s) and by its associated cytokine(s) (external or secreted).  Activated by Stat4: functional data in Nakahira et al. (2001) (Fig 4); binding data in Yu et al. (2007) (Fig 5C).
- ST2: levels 0-1. ST2 is a subchain of the IL-33 receptor.
- IL25R: levels 0-1. Activated by its subchain(s) and by its associated cytokine(s) (external or secreted).
- IL33R: levels 0-1. Activated by its subchain(s) and by its associated cytokine(s) (external or secreted).
- IL1RL2: levels 0-1. IL-1RL2 is a suchain of the IL-36 receptor.
- IL28RA: levels 0-1. IL28RA is a subchain of the IL-29 receptor.
- TBET: levels 0-1. Transcription factor T-bet.  T-bet is the master regulator of Th1 lineage.  Auto-activated: binding and functional data in Kanhere et al. (2012) (Fig 5).  Activated by STAT1: functional data in Afkarian et al. (2002) (Fig 2).  Activated by IL36R: functional data in Vigne et al. (2012) (Fig 2C).  Inhibited by RORGT: functional data in Mukasa et al. (2010) (Fig S5B).  Inhibited by BCL6: binding and functional data in Yu et al. (2009) (Fig 4).
- GATA3: levels 0-1. Transcription factor Gata3.  Gata3 is the master regulator of Th2 lineage.  Activated by Stat6: functional data in Ouyang et al. (1998) (Fig 1C).   Activated by Gata3: functional data in Ouyang et al. (2000) (Fig 6A).   Activated by IL25R: functional data in Wang et al. (2007) (Fig 4).  Inhibited by Tbet: binding and functional data in Usui et al. (2006) (Fig 5) and Hwang et al. (2005b) (Fig 3).  Inhibited by IL29R: functional data in Dai et al. (2009) (Fig 5).  Inhibited by Bcl6: functional data in Nurieva et al. (2009) (Fig S2C).  Inhibited by PU.1: binding and functional data in Chang et al
- RORGT: levels 0-1. Transcription factor Rorgammat.  Rorgammat is the main transcription factor of Th17 lineage.  Activated by STAT3: functional data in Laurence et al. (2007) (Fig 4C).  Activated by TGFBR: functional data in Ivanov et al. (2006) (Fig 3C).  Inhibited by BCL6: binding data in Yu et al. (2009) (Fig 4A); functional data in Nurieva et al. (2009) (Fig 3C).  Inhibited by FOXP3: binding and functional data in Zhou et al. (2008) (Fig 3).  According to (Zhou et al, 2007, Fig.2C and 3C), TGFb or IL6 alone does not activate RORgt. Moreover, IL6R activates Stat3. This suggests a synergic activation of RORgt
- FOXP3: levels 0-1. Transcription factor Foxp3.  Foxp3 is the master regulator of Treg lineage.  Auto-activated: binding and functional data in Zheng et al. (2010) (Fig 4).  Activated by STAT5: binding and functional data in Yao et al. (2007) (Fig 6A and 7): functional data in Jenks et al. (2013) (Fig 2D).   Activated by NFAT and SMAD3: binding and functional data in Tone et al. (2008) (Fig 4, 6 and 7).  Inhibited by RORGT: binding and functional data in Burgler et al. (2010) (Fig 1, 2, 4 and 5).  Inhibited by STAT6: functional data in Dardalhon et al. (2008) (Fig 2B and 2C).   Inhibited by STAT3: functional data
- BCL6: levels 0-1. Transcription factor Bcl6.  Bcl6 is the master regulator of Tfh lineage.  Activated by STAT1: functional data in Choi et al. (2013) (Fig 3 and 4).  Activated by STAT4: functional data in Nakayamada et al. (2011) (Fig 2E).  Activated by STAT3: functional data in Choi et al. (2013) (Fig 2 and 3).  Inhibited by TBET: functional data in Nakayamada et al. (2011) (Fig 4D).  Inhibited by STAT5: functional data in Johnston et al. (2012) (Fig 2).
- IFNG: levels 0-1. Interferon gamma.  Interferon gamma is produced by Th1 cells.   Activated by TBET and Runx3: binding and functional data in Djuretic et al. (2007) (Fig 2 and 3).  Activated by STAT4: functional data in Afkarian et al. (2002) (Fig 3A); binding data in Balasubramani et al. (2010) (Fig 4B and S4).  Activated by NFAT: functional data in Kiani et al. (2001) (Fig 1).  Activated by IL18R: functional data in Blom and Poulsen (2012) (Fig 2A).  Inhibited by FOXP3: functional data in Bettelli et al. (2005) (Fig 1).  Foxp3 represses IFNgt activation by NFAT (Bettelli et al., 2005). Foxp3 directly binds to
- IL4: levels 0-1. Interleukin 4.  Interleukin 4 is produced by Th2 cells.  Activated by Gata3: functional data in Ouyang et al. (2000) (Fig 5A); binding data in Agarwal et al. (2000) (Fig 7).  Activated by NFAT: functional data in Bettelli et al. (2005) (Fig 3A).  Activated by Stat5: functional and binding data in Zhu et al. (2003) (Fig 1 and 7).  Activated by cMAF: functional data in Nurieva et al. (2003) (Fig 3C).  Inhibited by Foxp3: functional data in Bettelli et al. (2005) (Fig 1B).  Inhibited by Tbet and Runx3: functional and binding data in Djuretic et al. (2007) (Fig 5A and 7).  Inhibited by Irf1: funct
- IL2: levels 0-1. Interleukin 2.  Activated by NFKB: binding and functional data in Hwang et al. (2005a) (Fig 6 and 7).  Activated by NFAT: functional data in Peng et al. (2001) (Fig 2C).  Inhibited by Foxp3: functional data in Bettelli et al. (2005) (Fig 1A).  Inhibited by Tbet: binding and functional data in Hwang et al. (2005a) (Fig 6).  Inhibited by Stat5: functional data in Villarino et al. (2007) (Fig 3).  Inhibited by Stat6: functional data in Villarino et al. (2007) (Fig 4).  Foxp3 represses IL2 activation by NFAT and NFkb (Bettelli et al., 2005). Foxp3 directly binds to NFAT and NFkb (Bettelli et al.,
- IL17: levels 0-1. Interleukin 17.  Interleukin 17 is produced by Th17 cells.  Activated by Rorgt: functional data in Ivanov et al. (2006) (Fig 3A).  Activated by Stat3: functional and binding data in Chen et al. (2006) (Fig 3E) and Laurence et al. (2007) (Fig 4A).  Inhibited by Stat5: functional and binding data in Laurence et al. (2007) (Fig 5 and 6).  Inhibited by Foxp3: functional data in Zhou et al. (2008) (Fig 3C).  IL4 (which activates Stat6) and IFNg and IL27 (which activate Stat1) inhibit IL17 production (Batten et al. (2006) (Fig 2a); Harrington et al. (2005); Stumhofer et al. (2006) (Fig 4, 5)). We as
- IL22: levels 0-1. Interleukin 22.  Activated by Stat3: functional data in Yang et al. (2007) (Fig 2D and 3C).  Inhibited by cMAF: functional and binding data in Rutz et al. (2011) (Fig 3, 4, 7 and 8).  We assume that Stat1 activates IL22 in order to reproduce IL22 production in environmental condition with IL12 (Volpe et al. (2008), Fig 5A).  We assume that IL22 production requires NFAT.
- IL9: levels 0-1. Interleukin 9.  Activated by NFKB: functional and binding data in Jash et al. (2012) (Fig 5, 6 and 7).  Activated by IL33R: functional data in Blom et al. (2011) (Fig 5).  Activated by Stat6: functional data in Veldhoen et al. (2008) (Fig 2A and 2C).  Activated by NFAT: functional and binding data in Jash et al. (2012) (Fig 2 and 3).  Activated by Smad3: functional and binding data in Elyaman et al. (2012) (Fig 4).  Activated by PU1: functional and binding data in Chang et al. (2010) (Fig 4 and 5).
- IL10: levels 0-1. Interleukin 10.  Activated by Gata3: functional data in Shoemaker et al. (2006) (Fig 2 and 4).  Activated by Stat3: functional data in Ziegler-Heitbrock et al. (2003) (Fig 6).  Activated by Stat4: functional data in Saraiva et al. (2009) (Fig 2A and 3).  Activated by cMAF: functional and binding data in Xu et al. (2009) (Fig 5 and 6).  Inhibited by IL18R and IL33R: functional data in Blom and Poulsen (2012) (Fig 2A).  We assume that Irf1 activates IL10 (binding data in Ziegler-Heitbrock et al. (2003) (Fig 1)) in order to reproduce IL10 production in Th1 cells (Volpe et al. (2008)).  We assume
- IL3: levels 0-1. Interleukin 3.  Activated by Gata3 in Jurkat cells: functional data in Kitamura et al. (2005) (Fig 3).  We assume that IL3 production requires NFAT.
- IL21: levels 0-1. Interleukin 21.  Activated by Stat3: functional and binding data in  Durant et al. (2010) (Fig 4) and Zhou et al. (2007) (Fig 5B).  Activated by Stat4: functional data in Schmitt et al. (2009) (Fig 6).  Activated by cMAF: functional data in Bauquet et al. (2009) (Fig 6E).  We assume that IL21 production requires NFAT.
- IL5: levels 0-1. Interleukin 5.  Interleukin 5 is produced by Th2 cells.  Activated by Gata3: functional and binding data in Zhu et al (2004) (Fig 3A) and Zhang et al (1998) (Fig 4B).  Activated by IL33R: functional data in Kurowska-Stolarska et al. (2008) (Fig 1C).  Activated by cMAF: functional data in Nurieva et al. (2003) (Fig 3C).  Inhibited by Foxp3: functional data in Dardalhon et al. (2008) (Fig 3D).  We assume that IL5 production requires NFAT.
- IL13: levels 0-1. Interleukin 13.  Interleukin 13 is produced by Th2 cells.  Activated by Gata3: functional and binding data in Zhu et al. (2004) (Fig 3) and Lavenu-Bombled et al. (2002) (Fig 6 and 7).  Activated by cMAF: functional data in Nurieva et al. (2003) (Fig 3C).  Activated by IL33R: functional data in Kurowska-Stolarska et al. (2008) (Fig 1C).  Inhibited by Foxp3: functional data in Dardalhon et al. (2008) (Fig 3C).  We assume that IL13 production requires NFAT.
- IL6: levels 0-1. Interleukin 6.  We assume that Stat3 activates IL6 in order to reproduce IL6 production in Th17 polarizing condition (Volpe et al. (2008)).  We assume that IL6 production requires NFAT.
- STAT1: levels 0-1. Transcription factor Stat1.  Activated by IL27R: functional data in Kamiya et al. (2004) (Fig 1).  Activated by IFNAR and IFNGR: functional data in Kotenko and Pestka (2000) and Horvath et al. (1995) (Fig 4).
- STAT3: levels 0-1. Transcription factor Stat3.  Activated by IL10R: functional data in Finbloom and Winestock (1995) (Fig 5).  Activated by IL23R: functional data in Parham et al. (2002) (Fig 6A).  Activated by IL6R: functional data in Croker et al. (2003) (Fig 3D).  Activated by IL27R: functional data in Charlot-Rabiega et al. (2011) (Fig 4A).  Activated by IL21R: functional data in Brenne et al. (2002) (Fig 7).  Activated by IL1R: functional data in Maitra et al. (2009) (Fig 4).
- STAT4: levels 0-1. Transcription factor Stat4.  Activated by IL12R: functional data in Rogge et al. (1998) (Fig 4A).  Inhibited by Gata3: functional data in Usui et al. (2003) (Fig 1).
- STAT5: levels 0-2. Transcription factor Stat5.  Activated by IL2R: functional data in Chen et al. (2006) (Fig 3C).  Activated by IL15R: functional data in Pandiyan et al. (2012) (Fig 5).
- STAT6: levels 0-1. Transcription factor Stat6.  Activated by IL4R: functional data in Chen et al. (2006) (Fig 3B).
- cMAF: levels 0-1. Transcription factor c-Maf.  Activated by TGFBR and Stat3: functional data in Xu et al. (2009) (Fig 1B).
- PU1: levels 0-1. Transcription factor PU.1.  PU.1 is specific to Th9 lineage.  Activated by TGFBR: funtional data in Chang et al. (2010) (Fig 1D).
- TGFB: levels 0-1. Transformin growth factor, beta.  Transformin growth factor beta is produced by Treg cells.  We assume that TGFB is activated by Foxp3 to account for TGFB production by Treg cells (Vignali et al. (2008)).  We assume that TGFB production requires NFAT.
- SMAD3: levels 0-1. Transcription factor Smad3.  Activated by TGFBR: functional data in Yang et al. (1999).
- IRF1: levels 0-1. Transcription factor Irf1.  We assume that Irf1 is activated by Stat1 to account for IRF1 activation by IFNg signaling (Kano et al. (2008), Fig 2D).
- RUNX3: levels 0-1. Transcription factor Runx3.  Activated by Tbet: functional data in Djuretic et al. (2007) (Fig 1).
- proliferation: levels 0-1. This component denotes cell proliferation.  It is used as a switch required for the expression of most cytokines.  Activated by Stat5: functional data in Moriggl et al. (1999) (Fig 3).
- NFKB: levels 0-1. Transcription factor NF-kB.  The mammalian NF-kB family is composed of  NF-kB1, NF-kB2, RelA, RelB and c-Rel.  Inhibited by Foxp3: binding and functional data in Bettelli et al. (2005) (Fig 2, 3 and 4).  Inhibited by IKB: binding and functional data in Weil and Israel (2006).
- NFAT: levels 0-1. Transcription factor NFAT.  The NFAT family is composed of NFATc1, NFATc2, NFATc3, NFATc4 and NFATc5. The nucleus localisation of NFATc1 to NFATc4 depends on TCR activation.  Activated by TCR and CD28: functional data in Diehn et al. (2002).
- IKB: levels 0-1. Protein IkappaB.  Inhibited by TCR: functional data in Weil and Israel (2006).
- IL31: levels 0-1. Interleukin 31.  Activated by Stat6: functional and binding data in Park et al. (2012) (Fig 5, 7 and 8).  Activated by NFAT: functional and binding data in Park et al. (2012) (Fig 5 and 6).  Stat6 and NFAT activate IL31 in a synergistic manner (Park et al., 2012).
- IL25: levels 0-1. Interleukin 25.  We assume that Gata3 activates IL25 in order to reproduce IL25 production in Th2 cells (Paul and Zhu (2010)).  We assume that IL25 production requires NFAT.
- IL35: levels 0-1. Interleukin 35. Heterodimer IL12A-EBI3  Interleukin 35 is produced by Treg cells.  Activated by Foxp3: functional data in Collison et al. (2007) (Fig S5B).  We assume that IL35 production requires NFAT.
- IL24: levels 0-1. Interleukin 24.  Activated by Stat6: functional and binding data in Sahoo et al. (2011) (Fig 5, 6 and 8).  We assume that IL24 production requires NFAT.

Logical rules
- TCR: level 1 if APC; otherwise 0
   inputs: APC (activates)
- CD28: level 1 if APC; otherwise 0
   inputs: APC (activates)
- IFNGR: level 1 if IFNGR1 and IFNGR2 and (IFNG or IFNG_e); otherwise 0
   inputs: IFNGR1 (activates), IFNG_e (activates), IFNG (activates), IFNGR2 (activates)
- IL36R: level 1 if IL36_e and IL1RL2 and IL1RAP; otherwise 0
   inputs: IL1RL2 (activates), IL1RAP (activates), IL36_e (activates)
- IL1R: level 1 if (IL1B_e or IL1A_e) and IL1RAP and IL1R1; otherwise 0
   inputs: IL1A_e (activates), IL1R1 (activates), IL1B_e (activates), IL1RAP (activates)
- IL2R: level 2 if CGC and IL2RB and IL2RA and (IL2 or IL2_e); level 1 if CGC and IL2RB and not IL2RA and (IL2 or IL2_e); otherwise 0
   inputs: IL2RB (activates), IL2_e (activates), common gamma chain (activates), IL2RA (activates), IL2 (activates)
- IL4R: level 1 if CGC and IL4RA and (IL4 or IL4_e); otherwise 0
   inputs: IL4RA (activates), common gamma chain (activates), IL4_e (activates), IL4 (activates)
- IL6R: level 1 if GP130 and IL6RA and (IL6_e or IL6); otherwise 0
   inputs: IL6_e (activates), IL6RA (activates), GP130 (activates), IL6 (activates)
- IL10R: level 1 if IL10RA and IL10RB and (IL10 or IL10_e); otherwise 0
   inputs: IL10_e (activates), IL10RB (activates), IL10 (activates), IL10RA (activates)
- IL12R: level 1 if IL12RB1 and IL12RB2 and IL12_e; otherwise 0
   inputs: IL12_e (activates), IL12RB2 (activates), IL12RB1 (activates)
- IL15R: level 1 if CGC and IL15RA and IL2RB and IL15_e; otherwise 0
   inputs: IL2RB (activates), IL15RA (activates), common gamma chain (activates), IL15_e (activates)
- IL21R: level 1 if GP130 and CGC and (IL21 or IL21_e); otherwise 0
   inputs: IL21 (activates), GP130 (activates), common gamma chain (activates), IL21_e (activates)
- IL23R: level 1 if GP130 and IL12RB1 and IL23_e and STAT3 and RORGT; otherwise 0
   inputs: GP130 (activates), IL23_e (activates), RORGT (activates), STAT3 (activates), IL12RB1 (activates)
- IL27R: level 1 if GP130 and IL27RA and IL27_e; otherwise 0
   inputs: GP130 (activates), IL27RA (activates), IL27_e (activates)
- IFNAR: level 1 if (IFNA_e or IFNB_e) and IFNAR1 and IFNAR2; otherwise 0
   inputs: IFNB_e (activates), IFNA_e (activates), IFNAR2 (activates), IFNAR1 (activates)
- TGFBR: level 1 if TGFB or TGFB_e; otherwise 0
   inputs: TGFB_e (activates), TGFB (activates)
- IL12RB2: level 1 if not STAT6; otherwise 0
   inputs: STAT6 (inhibits)
- IL2RA: level 1 if (SMAD3 or FOXP3 or STAT5 or NFKB) and NFAT; otherwise 0
   inputs: STAT5 (activates), NFAT (activates), SMAD3 (activates), NFKB (activates), FOXP3 (activates)
- IL1R1: level 1 if STAT3; otherwise 0
   inputs: STAT3 (activates)
- IL29R: level 1 if IL29_e and IL28RA and IL10RB; otherwise 0
   inputs: IL29_e (activates), IL28RA (activates), IL10RB (activates)
- IL18R: level 1 if IL18_e and IL18RAP and IL18RA and STAT4; otherwise 0
   inputs: IL18RAP (activates), IL18RA (activates), IL18_e (activates), STAT4 (activates)
- ST2: level 1 if GATA3; otherwise 0
   inputs: GATA3 (activates)
- IL25R: level 1 if IL17RB and (IL25_e or IL25); otherwise 0
   inputs: IL25 (activates), IL17RB (activates), IL25_e (activates)
- IL33R: level 1 if IL33_e and ST2 and IL1RAP; otherwise 0
   inputs: IL1RAP (activates), ST2 (activates), IL33_e (activates)
- TBET: level 1 if (TBET or STAT1 or IL36R) and not BCL6 and not RORGT; otherwise 0
   inputs: STAT1 (activates), TBET (activates), IL36R (activates), BCL6 (inhibits), RORGT (inhibits)
- GATA3: level 1 if not GATA3 and not TBET and (STAT6 or IL25R) and not BCL6 and not PU1 and not IL29R; level 1 if GATA3 and not BCL6 and not PU1 and not IL29R; otherwise 0
   inputs: IL29R (inhibits), TBET (inhibits), PU1 (inhibits), IL25R (activates), BCL6 (inhibits), STAT6 (activates), GATA3 (activates)
- RORGT: level 1 if TGFBR and STAT3 and not BCL6 and not FOXP3; otherwise 0
   inputs: TGFBR (activates), BCL6 (inhibits), STAT3 (activates), FOXP3 (inhibits)
- FOXP3: level 1 if STAT5 and NFAT and FOXP3 and not STAT6; level 1 if STAT5 and NFAT and not FOXP3 and SMAD3 and not STAT1 and not (STAT3 and RORGT) and not STAT6; otherwise 0
   inputs: STAT1 (inhibits), STAT5 (activates), NFAT (activates), SMAD3 (activates), RORGT (inhibits), STAT3 (inhibits), FOXP3 (activates), STAT6 (inhibits)
- BCL6: level 1 if (STAT1 or STAT3 or STAT4) and not TBET and not STAT5; level 1 if STAT3 and STAT4 and not TBET; otherwise 0
   inputs: STAT1 (activates), TBET (inhibits), STAT5 (inhibits), STAT3 (activates), STAT4 (activates)
- IFNG: level 1 if proliferation and not FOXP3 and NFAT and ((TBET and RUNX3) or STAT4 or IL18R); otherwise 0
   inputs: TBET (activates), proliferation (activates), RUNX3 (activates), NFAT (activates), IL18R (activates), FOXP3 (inhibits), STAT4 (activates)
- IL4: level 1 if NFAT and proliferation and GATA3 and (STAT5 or cMAF) and not FOXP3 and not ((TBET and RUNX3) or IRF1); otherwise 0
   inputs: TBET (inhibits), proliferation (activates), STAT5 (activates), RUNX3 (inhibits), NFAT (activates), IRF1 (inhibits), FOXP3 (inhibits), GATA3 (activates), cMAF (activates)
- IL2: level 1 if (NFAT or NFKB) and not TBET and not FOXP3 and not (STAT5 and STAT6); level 1 if NFAT and TBET and not FOXP3 and not (STAT5 and STAT6); otherwise 0
   inputs: TBET (inhibits), STAT5 (inhibits), NFAT (activates), NFKB (activates), FOXP3 (inhibits), STAT6 (inhibits)
- IL17: level 1 if NFAT and proliferation and RORGT and NFKB and STAT3 and not (FOXP3 and STAT1 and STAT5 and STAT6); otherwise 0
   inputs: STAT1 (inhibits), proliferation (activates), STAT5 (inhibits), NFAT (activates), RORGT (activates), STAT3 (activates), NFKB (activates), FOXP3 (inhibits), STAT6 (inhibits)
- IL22: level 1 if proliferation and NFAT and (STAT3 or STAT1) and not cMAF; otherwise 0
   inputs: STAT1 (activates), proliferation (activates), NFAT (activates), STAT3 (activates), cMAF (inhibits)
- IL9: level 1 if (NFKB or NFAT) and proliferation and (SMAD3 or PU1 or IL33R) and STAT6; otherwise 0
   inputs: IL33R (activates), proliferation (activates), PU1 (activates), NFAT (activates), SMAD3 (activates), NFKB (activates), STAT6 (activates)
- IL10: level 1 if (GATA3 or STAT3 or STAT4 or cMAF or IRF1) and NFAT and proliferation and not IL18R and not IL33R; otherwise 0
   inputs: IL33R (inhibits), proliferation (activates), NFAT (activates), STAT3 (activates), IL18R (inhibits), IRF1 (activates), STAT4 (activates), GATA3 (activates), cMAF (activates)
- IL3: level 1 if GATA3 and proliferation and NFAT; otherwise 0
   inputs: proliferation (activates), NFAT (activates), GATA3 (activates)
- IL21: level 1 if NFAT and proliferation and (STAT3 or cMAF or STAT4); otherwise 0
   inputs: proliferation (activates), NFAT (activates), STAT3 (activates), STAT4 (activates), cMAF (activates)
- IL5: level 1 if proliferation and NFAT and (GATA3 or cMAF or IL33R) and not FOXP3; otherwise 0
   inputs: IL33R (activates), proliferation (activates), NFAT (activates), FOXP3 (inhibits), GATA3 (activates), cMAF (activates)
- IL13: level 1 if proliferation and NFAT and (GATA3 or cMAF or IL33R) and not FOXP3; otherwise 0
   inputs: IL33R (activates), proliferation (activates), NFAT (activates), FOXP3 (inhibits), GATA3 (activates), cMAF (activates)
- IL6: level 1 if proliferation and NFAT and STAT3; otherwise 0
   inputs: proliferation (activates), NFAT (activates), STAT3 (activates)
- STAT1: level 1 if IFNAR or IFNGR or IL27R; otherwise 0
   inputs: IFNGR (activates), IFNAR (activates), IL27R (activates)
- STAT3: level 1 if IL6R or IL23R or IL1R or IL21R or IL27R; otherwise 0
   inputs: IL1R (activates), IL23R (activates), IL10R (activates), IL27R (activates), IL21R (activates), IL6R (activates)
- STAT4: level 1 if IL12R and not GATA3; otherwise 0
   inputs: IL12R (activates), GATA3 (inhibits)
- STAT5: level 2 if IL2R:2; level 1 if not IL2R:2 and (IL2R:1 or IL15R); otherwise 0
   inputs: IL2R (regulates), IL15R (activates)
- STAT6: level 1 if IL4R; otherwise 0
   inputs: IL4R (activates)
- cMAF: level 1 if TGFBR and STAT3; otherwise 0
   inputs: TGFBR (activates), STAT3 (activates)
- PU1: level 1 if TGFBR; otherwise 0
   inputs: TGFBR (activates)
- TGFB: level 1 if NFAT and proliferation and FOXP3; otherwise 0
   inputs: proliferation (activates), NFAT (activates), FOXP3 (activates)
- SMAD3: level 1 if TGFBR; otherwise 0
   inputs: TGFBR (activates)
- IRF1: level 1 if STAT1; otherwise 0
   inputs: STAT1 (activates)
- RUNX3: level 1 if TBET; otherwise 0
   inputs: TBET (activates)
- proliferation: level 1 if STAT5:2 or proliferation; otherwise 0
   inputs: proliferation (activates), STAT5 (activates)
- NFKB: level 1 if not IKB and not FOXP3; otherwise 0
   inputs: FOXP3 (inhibits), IKB (inhibits)
- NFAT: level 1 if TCR and CD28; otherwise 0
   inputs: TCR (activates), CD28 (activates)
- IKB: level 1 if not TCR; otherwise 0
   inputs: TCR (inhibits)
- IL31: level 1 if NFAT and proliferation and STAT6; otherwise 0
   inputs: proliferation (activates), NFAT (activates), STAT6 (activates)
- IL25: level 1 if NFAT and proliferation and GATA3; otherwise 0
   inputs: proliferation (activates), NFAT (activates), GATA3 (activates)
- IL35: level 1 if NFAT and proliferation and FOXP3; otherwise 0
   inputs: proliferation (activates), NFAT (activates), FOXP3 (activates)
- IL24: level 1 if NFAT and proliferation and STAT6; otherwise 0
   inputs: proliferation (activates), NFAT (activates), STAT6 (activates)